An enzyme

Reaction
  L-isoleucine + 2 O2 + 2 NADPH + 2 H+ = (E)-2-methylbutanal oxime + 2 NADP+ + CO2 + 3 H2O (overall reaction)
  (1a) L-isoleucine + O2 + NADPH + H+ = N-hydroxy-L-isoleucine + NADP+ + H2O
  (1b) N-hydroxy-L-isoleucine + O2 + NADPH + H+ = N,N-dihydroxy-L-isoleucine + NADP+ + H2O
  (1c) N,N-dihydroxy-L-isoleucine = (E)-2-methylbutanal oxime + CO2 + H2O (spontaneous)

Substrates
  L-isoleucine; O2; NADPH; H+; N-hydroxy-L-isoleucine; N,N-dihydroxy-L-isoleucine

Products
  (E)-2-methylbutanal oxime; NADP+; CO2; H2O; N-hydroxy-L-isoleucine; N,N-dihydroxy-L-isoleucine

Pathways
  Cyanoamino acid metabolism
  Glucosinolate biosynthesis
  Biosynthesis of secondary metabolites

Name of this enzyme: isoleucine N-monooxygenase
EC 1.14.13.117
Class: Oxidoreductases > Acting on paired donors, with O2 as oxidant and incorporation or reduction of oxygen. The oxygen incorporated need not be derived from O2 > With NADH or NADPH as one donor, and incorporation of one atom of oxygen into the other donor
Systematic name: L-isoleucine,NADPH:oxygen oxidoreductase (N-hydroxylating)
Also called: CYP79D3; CYP79D4

Comment
  A heme-thiolate protein (P-450). This enzyme catalyses two successive N-hydroxylations of L-isoleucine, the first committed steps in the biosynthesis of the cyanogenic glucoside lotaustralin in the plant Lotus japonicus. The product of the two hydroxylations, N,N-dihydroxy-L-isoleucine, is extremely labile and dehydrates spontaneously. The dehydrated product is then subject to a decarboxylation that produces the oxime. It is still not known whether the decarboxylation is spontaneous or catalysed by the enzyme. The product, (E)-2-methylbutanal oxime, undergoes a spontaneous isomerization to the (Z) form. The enzyme can also accept L-valine as substrate, with a lower activity. It is different from EC 1.14.13.118 (valine N-monooxygenase), which prefers L-valine.

References
  Andersen MD et al. Cytochromes P-450 from cassava (Manihot esculenta Crantz) catalyzing the first steps in the biosynthesis of the cyanogenic glucosides linamarin and lotaustralin. Cloning, functional expression in Pichia pastoris, and substrate specificity of the isolated recombinant enzymes. J. Biol. Chem. 275 (2000) 1966-75. PMID:10636899
  Forslund K et al. Biosynthesis of the nitrile glucosides rhodiocyanoside A and D and the cyanogenic glucosides lotaustralin and linamarin in Lotus japonicus. Plant. Physiol. 135 (2004) 71-84. PMID:15122013
